Pathway figure: A Coxiella-Like Endosymbiont Is a Potential Vitamin Source for the Lone Star Tick
Paper: A Coxiella-Like Endosymbiont Is a Potential Vitamin Source for the Lone Star Tick. Todd A Smith, et al. Genome Biol Evol. 2015 Mar;7(3):831-838. PMC4994718, F5
Automatic matches of the figure's words to Homo sapiens gene names (unchecked): BEX3, TXNIP, NFS1, RIT2, SCGB1D2, LIPA, ALDH7A1, FMN1, RBM14

Caption: Cofactor biosynthetic pathways in CLEAA. Arrows represent each step catalyzed by the named enzymes in each pathway. Cofactors are within yellow boxes. Question marks indicate enzymes for which no genes were found in the CLEAA genome. Green indicates genes involved in the conversion of chorismate to PABA, with phylogeny estimation indicating pabA was acquired from Alphaproteobacteria (supplementary table S2, supplementary Material online).
